Drug group: Tilmicosin
KEGG drug group DG01435

[Class]
* Antibacterial
* DG01551  Macrolide antibiotic
* DG01876  16-Membered ring macrolide antibiotic

[Members]
* D02492  Tilmicosin (USP/INN)
* D02493  Tilmicosin phosphate (USAN)
